TMEM11 (Homo sapiens): relations recorded in Comparative Toxicogenomics Database
Gene-to-gene relations here were derived automatically, often by joining two papers through a shared chemical. They need not mean that one gene acts on the other.

TMEM11 has its expression controlled by PPARA [PMID 19710929].
TMEM11 is affected by (-)-epigallocatechin 3-gallate [PMID 22079256]; 5-aza-2'-deoxycytidine [PMID 17630775]; FR900359 [PMID 37730182]; Vitamin E [PMID 19244175]; atrazine [PMID 22378314]; bisphenol A [PMID 31601247, 34186270]; cyclosporin A [PMID 25562108]; cylindrospermopsin [PMID 24921660]; fulvestrant [PMID 31601247]; ivermectin [PMID 32959892]; perfluorooctanoic acid [PMID 26879310]; pirinixic acid [PMID 19710929]; potassium chromate [PMID 22079256]; sodium arsenite [PMID 33939924]; sunitinib [PMID 31533062]; testosterone enanthate [PMID 17440010]; valproic acid [PMID 23179753].
TMEM11 is in a complex with CAPRIN1.